EC 1.14.20.13: 6beta-hydroxyhyoscyamine epoxidase (BRENDA)
Synonyms: EC 1.14.11.14, H&H, H6H, hydroxyhyoscyamine dioxygenase, hyoscyamine 6beta-hydroxylase, hyoscyamine-6beta-hydroxylase, hyosOH epoxidase
KEGG pathways: Biosynthesis of secondary metabolites; Tropane, piperidine and pyridine alkaloid biosynthesis
MetaCyc pathways: superpathway of hyoscyamine (atropine) and scopolamine biosynthesis; tropane alkaloids biosynthesis

Hashimoto, T.; Kohno, J.; Yamada, Y. 6beta-hydroxyhyoscyamine epoxidase from cultured roots of Hyoscyamus niger (1989), Phytochemistry, 28, 1077-1082.
Organisms: Hyoscyamus niger
Natural substrates and products: (6S)-6-hydroxyhyoscyamine + 2-oxoglutarate + O2 -> scopolamine + succinate + CO2 (alkaloid metabolism, scopolamine is formed by oxidative transformation of hyoscyamine in several solanaceous species)
Substrates and products: (6S)-6-hydroxyhyoscyamine + 2-oxoglutarate + O2 -> scopolamine + succinate + CO2
Cofactors: 2-oxoglutarate; ascorbate
Metals and ions: Fe2+ (required as co-factor)
Activators (+): catalase
Inhibitors (-): CuSO4 (100% inhibition); MgSO4 (24% inhibition); MnSO4 (100% inhibition); no marked effect on enzyme activity by addition of NAD+, NADH, NADP+, NADPH, ATP + MgSO4, FAD, FMN, pyrroloquinoline quinone, acetyl-CoA, 6,7-dimethyl-5,6,7,8-tetrahydrofolate, phenazine methosulfate, 2,6-dichlorophenolindophenol, cytochrome c and H2O2; Pyridine 2,4-dicarboxylate; ZnSO4 (100% inhibition)
KM: 0.015 mM for (6S)-6-hydroxyhyoscyamine
Specific activity: 0.000198 µmol/min/mg
Localisation: cytoplasm
Source tissue: root
pH optimum: 7.5
Stability: rapid loss of enzyme activity during purification
Storage: -20°C, enzyme is stored in small portions until assayed
Oxidation stability: requires molecular oxygen
Purification: partial, could not be separated from hyoscyamine 6beta-hydroxylase
Names used: hyosOH epoxidase

Liu, T.; Zhu, P.; Cheng, K.D.; Meng, C.; He, H.X. Molecular cloning, expression and characterization of hyoscyamine 6beta-hydroxylase from hairy roots of Anisodus tanguticus (2005), Planta Med., 71, 249-253.
Organisms: Anisodus tanguticus
Protein: Q6V0J1
Substrates and products: (6S)-6beta-hydroxyhyoscyamine + 2-oxoglutarate + O2 -> scopolamine + succinate + CO2 + H2O; enzyme catalyzes both the hydroxylation of hyoscyamine, reaction of EC 1.14.11.11, and the epoxidation of 6beta-hydroxyhyoscyamine to generate scopolamine
Metals and ions: Fe2+ (required, only 1.3% of maximum activity in absence of Fe2+)
Activators (+): ascorbate (in absence of ascorbate, 14% of the activity in presence of 4 mM)
Inhibitors (-): Ca2+ (5 mM, 100% inhibition); Cu2+ (5 mM, 100% inhibition); EDTA (5 mM, 61% inhibition); Fe3+ (5 mM, 65% inhibition); Mg2+ (5 mM, 14% inhibition); Ni2+ (5 mM, 64% inhibition); Zn2+ (5 mM, 66% inhibition)
KM: 0.017 mM for (6S)-6beta-hydroxyhyoscyamine (pH 7.4, 30°C)
Source tissue: root (hairy root)
pH optimum: 7.4
pH range: 5 (20% of maximum activity)
Temperature optimum: 30 °C

Li, J.; van Belkum, M.J.; Vederas, J.C. Functional characterization of recombinant hyoscyamine 6beta-hydroxylase from Atropa belladonna (2012), Bioorg. Med. Chem., 20, 4356-4363.
Organisms: Atropa belladonna
Reaction and mechanism: (6S)-6beta-hydroxyhyoscyamine + 2-oxoglutarate + O2 = scopolamine + succinate + CO2 + H2O (proposed mechanism of epoxidation catalyzed by the enzyme, overview)
Natural substrates and products: (6S)-6beta-hydroxyhyoscyamine + 2-oxoglutarate + O2 -> scopolamine + succinate + CO2 (via 6,7-dehydrohyoscyamine or not, two possible pathways for the epoxidation in the biosynthesis of scopolamine, overview); hyoscyamine 6beta-hydroxylase, a 2-oxoglutarate-dependent dioxygenase, converts L-hyoscyamine to its 6,7-epoxy derivative, scopolamine, in two sequential steps, the enzyme also catalyzes the reaaction of EC 1.14.11.11. 6,7-Dehydrohyoscyamine, a potential precursor for the last step of epoxidation, is an obligatory intermediate in the biosynthesis of scopolamine
Substrates and products: (6S)-6beta-hydroxyhyoscyamine + 2-oxoglutarate + O2 -> scopolamine + succinate + CO2; 6,7-dehydrohyoscyamine + 2-oxoglutarate + O2 -> ?; 8-methyl-8-azabicyclo[3.2.1]octan-3-yl 2-(4-(dimethylamino)phenyl)acetate + 2-oxoglutarate + O2 -> ?; 8-methyl-8-azabicyclo[3.2.1]octan-3-yl benzoate + 2-oxoglutarate + O2 -> ?; hyoscyamine 6beta-hydroxylase, a 2-oxoglutarate-dependent dioxygenase, converts L-hyoscyamine to its 6,7-epoxy derivative, scopolamine, in two sequential steps. The catalytic efficiency of AbH6H, especially for the second oxidation, is low. The epoxidation step is much slower than the hydroxylation step. Substrate analogues 1-methylpiperidin-4-yl 2-phenylacetate, 8-methyl-8-azabicyclo[3.2.1]octan-3-yl 3-phenylpropanoate, 8-oxabicyclo[3.2.1]octan-3-yl 2-phenylacetate, and 4 are no substrates for the enzyme
Inhibitors (-): (1R,2R,4S,5S,7s)-7-{[(2S)-3-hydroxy-2-phenylpropanoyl]oxy}-9,9-dimethyl-3-oxa-9-azoniatricyclo[3.3.1.02,4]nonane (slight inhibition by the substrate analogue); 1-methylpiperidin-4-yl 2-phenylacetate; 6,7-Dehydrohyoscyamine; 8-methyl-8-azabicyclo[3.2.1]octan-3-yl 2-(4-(dimethylamino)phenyl)acetate; 8-methyl-8-azabicyclo[3.2.1]octan-3-yl 3-phenylpropanoate; 8-methyl-8-azabicyclo[3.2.1]octan-3-yl benzoate; 8-oxabicyclo[3.2.1]octan-3-yl 2-phenylacetate; synthesis and inhibitory potencies of substrate analogues, overview. No inhibition by substrate analogues 1-methylpiperidin-4-yl 2-phenylacetate, 8-methyl-8-azabicyclo[3.2.1]octan-3-yl 3-phenylpropanoate, and 8-oxabicyclo[3.2.1]octan-3-yl 2-phenylacetate
KM: 0.0844 mM for (6S)-6beta-hydroxyhyoscyamine (pH 7.6, 34°C, recombinant enzyme)
Function: the nitrogen atom in the tropane ring of L-hyoscyamine plays an important role in substrate recognition. Proposed mechanism of epoxidation catalyzed by H6H, overview
Subunits: monomer (1 * 39238, recombinant enzyme, mass spectrometry, 1 * 39369, sequence calculation)
Molecular weight: 39238 Da (1 * 39238, recombinant enzyme, mass spectrometry, 1 * 39369, sequence calculation); 39369 Da (1 * 39238, recombinant enzyme, mass spectrometry, 1 * 39369, sequence calculation)
pH optimum: 7.6 (recombinant enzyme)
Temperature optimum: 34 °C (recombinant enzyme)
Storage: -20°C, purified recombinant enzyme, 20 mM phosphate, 2 months, loss of approximately 20% of activity; 4°C, purified recombinant enzyme, 20 mM phosphate, 4 days, loss of over 50% activity
Cloning: DNA and amino acid sequence determination and analysis, overexpression of N- or C-terminally His-tagged enzyme in Escherichia coli strain BL21 (DE3), AbH6H loses of the first amino acid methionine during transcription
Purification: recombinant N- or C-terminally His-tagged from Escherichia coli by nickel affinity chromatography

Kai, G.; Liu, Y.; Wang, X.; Yang, S.; Fu, X.; Luo, X.; Liao, P. Functional identification of hyoscyamine 6beta-hydroxylase from Anisodus acutangulus and overproduction of scopolamine in genetically-engineered Escherichia coli (2011), Biotechnol. Lett., 33, 1361-1365.
Organisms: Anisodus acutangulus
Natural substrates and products: (6S)-6beta-hydroxyhyoscyamine + 2-oxoglutarate + O2 -> scopolamine + succinate + CO2
Function: metabolism (hyoscyamine 6beta-hydroxylase converts hyoscyamine to scopolamine in the last step of scopolamine biosynthetic pathway)
Subunits: x * 64000, recombinant GST-tagged enzyme, SDS-PAGE, x * 43000, recombinant His-tagged enzyme, SDS-PAGE
Molecular weight: 43000 Da (x * 64000, recombinant GST-tagged enzyme, SDS-PAGE, x * 43000, recombinant His-tagged enzyme, SDS-PAGE); 64000 Da (x * 64000, recombinant GST-tagged enzyme, SDS-PAGE, x * 43000, recombinant His-tagged enzyme, SDS-PAGE)
Cloning: DNA and amino acid sequence determination and analysis, overexpression of N-terminally His- or GST-tagged enzyme in Escherichia coli strain BL21 (DE3)
Purification: recombinant N-terminally His- or GST-tagged enzyme from Escherichia coli strain BL21 (DE3) by nickel or glutathione affinity chromatography, respectively
Names used: H6H; hyoscyamine 6beta-hydroxylase

Kai, G.; Zhang, A.; Guo, Y.; Li, L.; Cui, L.; Luo, X.; Liu, C.; Xiao, J. Enhancing the production of tropane alkaloids in transgenic Anisodus acutangulus hairy root cultures by over-expressing tropinone reductase I and hyoscyamine-6beta-hydroxylase (2012), Mol. Biosyst., 8, 2883-2890.
Organisms: Anisodus acutangulus
Protein: A2IBI0 (A2IBI0: cf. EC 1.14.11.11)
Natural substrates and products: (6S)-6beta-hydroxyhyoscyamine + 2-oxoglutarate + O2 -> scopolamine + succinate + CO2; (6S)-hydroxyhyoscyamine + 2-oxoglutarate + O2 -> scopolamine + succinate + CO2
Function: metabolism (the enzyme is involved in biosynthesis pathway of tropane alkaloids catalyzing two oxidation steps to form scopolamine from hyoscyamine, overview, cf. EC 1.14.11.11)
Source tissue: hairy root
Variants: enhancied production of tropane alkaloids in transgenic Anisodus acutangulus hairy root cultures by overexpressing tropinone reductase I and hyoscyamine-6beta-hydroxylase Agrobacterium-mediated gene transfer technology, quantification of tropanalkaloid contents in transgenic lines, overview; enhancied production of tropane alkaloids in transgenic Anisodus acutangulus hairy root cultures by overexpressing tropinone reductase I and hyoscyamine-6beta-hydroxylase, quantification of tropan alkaloid contents in transgenic lines, overview
Cloning: overexpression of the enzyme in hairy roots of transgenic Anisodus acutangulus using Agrobacterium tumefaciens strain C58C1 transfection method, coexpression with tropinone reductase I
Application: pharmacology (tropane alkaloids including hyoscyamine, anisodamine, scopolamine and anisodine, are used medicinally as anticholinergic agents with increasing market demand, improvement of production by metabolic engineering introduction of genes encoding the branch-controlling enzyme tropinone reductase I and the downstream rate-limiting enzyme hyoscyamine-6beta-hydroxylase)
Names used: H&H; H6H; hyoscyamine-6beta-hydroxylase

Vakili, B.; Karimi, F.; Sharifi, M.; Behmanesh, M. Chromium-induced tropane alkaloid production and H6H gene expression in Atropa belladonna L. (Solanaceae) in vitro-propagated plantlets (2012), Plant Physiol. Biochem., 52, 98-103.
Organisms: Atropa belladonna
Protein: collected from Sari-Garmestan of Mazandaran province in the North of Iran, gene h6h
Natural substrates and products: (6S)-6beta-hydroxyhyoscyamine + 2-oxoglutarate + O2 -> scopolamine + succinate + CO2
Substrates and products: the enzyme also catalyzes the reaaction of EC 1.14.11.11
Metals and ions: Fe2+ (required for activity)
Activators (+): ascorbate (required for activity)
Function: evolution (the enzyme is a member of the 2-oxoglutarate-dependent dioxygenase family); metabolism (hyoscyamine 6beta-hydroxylase catalyzes two consecutive oxidation reactions. The first reaction is the hydroxylation of hyoscyamine to 6beta-hydroxyhyoscyamine, Ec 1.14.11.11, and the second is epoxidation of 6beta-hydroxyhyoscyamine yielding scopolamine, the final metabolite in the tropane alkaloid biosynthetic pathway); the transcript level of H6H increased under chromium treatment. This treatment also increases hyoscyamine and scopolamine contents, phenotype with decreased the growth parameters (weights and lengths of the plantlets) and chlorophyll contents and increased proline contents, overview
Expression: up-regulated (trivalent chromium, as KCr(SO4)2, induces the enzyme expression at 1 mM)
Source tissue: root; shoot
Names used: H6H; hyoscyamine 6beta-hydroxylase

Cao, Y.D.; He, Y.C.; Li, H.; Kai, G.Y.; Xu, J.H.; Yu, H.L. Efficient biosynthesis of rare natural product scopolamine using E. coli cells expressing a S14P/K97A mutant of hyoscyamine 6beta-hydroxylase AaH6H (2015), J. Biotechnol., 211, 123-129 .
Organisms: Anisodus acutangulus
Protein: A2IBI0
Variants: S14P/K97A (mutant displays 2.3fold improved epoxidation activity compared with the wild-type enzyme)
pH range: 6-9
Temperature range: 20-50 °C
Cloning: expression in Escherichia coli
Application: synthesis (Escherichia coli cells harboring mutant S14P/K97A in a 5-l-bioreactor produce scopolamine via a single enzyme-mediated two-step transformation from 500 mg/l hyoscyamine in 97% conversion)

Lan, X.; Zeng, J.; Liu, K.; Zhang, F.; Bai, G.; Chen, M.; Liao, Z.; Huang, L. Comparison of two hyoscyamine 6beta-hydroxylases in engineering scopolamine biosynthesis in root cultures of Scopolia lurida (2018), Biochem. Biophys. Res. Commun., 497, 25-31 .
Organisms: Anisodus luridus, Hyoscyamus niger
Protein: H6H (P24397) [Hyoscyamus niger]
Function: physiological function (root cultures overexpressing the enzyme show remarkably elevated levels of scopolamine and anisodamine. Hyoscyamine 6beta-hydroxylases from both Scopolia lurida and Hyoscyamus niger promote anisodamine production at similar levels in Scopolia lurida root cultures. Hyoscyamus niger hyoscyamine 6beta-hydroxylase overexpressing root cultures have more scopolamine in them than Scopolia lurida hyoscyamine 6beta-hydroxylase-overexpressing root cultures) [Hyoscyamus niger, Anisodus luridus]
Source tissue: root [Hyoscyamus niger, Anisodus luridus]

Zarate, R.; el Jaber-Vazdekis, N.; Medina, B.; Ravelo, A.G. Tailoring tropane alkaloid accumulation in transgenic hairy roots of Atropa baetica by over-expressing the gene encoding hyoscyamine 6beta-hydroxylase (2006), Biotechnol. Lett., 28, 1271-1277 .
Organisms: Hyoscyamus niger
Function: physiological function (overexpression in hairy roots of Atropa baetica leeds to an altered alkaloid profile in which hyoscyamine is entirely converted into scopolamine. Scopolamine accumulation increases up to 9fold amounting to 5.6 mg per g dry weight)
Application: synthesis (overexpression in hairy roots of Atropa baetica leeds to an altered alkaloid profile in which hyoscyamine is entirely converted into scopolamine. Scopolamine accumulation increases up to 9fold amounting to 5.6 mg per g dry weight)

Hashimoto, T.; Yamada, Y. Purification and characterization of hyoscyamine 6 beta-hydroxylase from root cultures of Hyoscyamus niger L. hydroxylase and epoxidase activities in the enzyme preparation (1987), Eur. J. Biochem., 164, 277-285 .
Organisms: Hyoscyamus niger
Protein: H6H (P24397)
Natural substrates and products: 6,7-dehydrohyoscyamine + 2-oxoglutarate + O2 -> scopolamine + succinate + CO2
Substrates and products: (6S)-6beta-hydroxyhyoscyamine + 2-oxoglutarate + O2 -> scopolamine + succinate + CO2 + H2O; 3-hydroxy-3-phenylpropionyltropine + 2-oxoglutarate + O2 -> 3-hydroxy-3-phenylpropionyl-6-hydroxytropine + succinate + CO2 + H2O; apoatropine + 2-oxoglutarate + O2 -> 6-hydroxyapoatropine + succinate + CO2 + H2O; l-homatropine + 2-oxoglutarate + O2 -> 6-hydroxyhomatropine + succinate + CO2 + H2O; enzyme catalyzes both the hydroxylation of hyoscyamine, reaction of EC 1.14.11.11, and the epoxidation of 6beta-hydroxyhyoscyamine to generate scopolamine; norhyoscyamine + 2-oxoglutarate + O2 -> 6-hydroxynorhyoscyamine + succinate + CO2 + H2O; phenylacetyltropine + 2-oxoglutarate + O2 -> 6-hydroxyphenylacetyltropine + succinate + CO2 + H2O; t-cinnamoyltropine + 2-oxoglutarate + O2 -> t-cinnamoyl-6-hydroxytropine + succinate + CO2 + H2O
Activators (+): ascorbate (presence of reductant required); dehydroascorbate; dithiothreitol; Fe2+
Inhibitors (-): 3,4-dihydroxybenzoate (competitive inhibitor with respect to 2-oxoglutarate); Cd2+ (0.4 mM, 100% inhibition); Co2+ (0.4 mM, 100% inhibition); Cu2+ (0.4 mM, 100% inhibition); EDTA (0.1 mM, 67% inhibition); Hg2+ (0.4 mM, 96% inhibition); Mn2+ (0.4 mM, 95% inhibition); Ni2+ (0.4 mM, 96% inhibition); nitroblue tetrazolium; Pyridine 2,4-dicarboxylate (competitive inhibitor with respect to 2-oxoglutarate); Tiron; Zn2+ (0.4 mM, 100% inhibition)
Ki: 0.009 mM for Pyridine 2,4-dicarboxylate (pH 7.8, 30°C); 0.09 mM for 3,4-dihydroxybenzoate (pH 7.8, 30°C)
KM: 0.035 mM for (6S)-6beta-hydroxyhyoscyamine (pH 7.8, 30°C); 0.043 mM for 2-oxoglutarate (pH 7.8, 30°C)
Source tissue: root (root culture)
Molecular weight: 41000 Da (gel fitlration)
pH optimum: 7.8
Storage: -20°C, stable for at least 3 months
Purification: from root culture

Ushimaru, R.; Ruszczycky, M.W.; Chang, W.C.; Yan, F.; Liu, Y.N.; Liu, H.W. Substrate conformation correlates with the outcome of hyoscyamine 6beta-hydroxylase catalyzed oxidation reactions (2018), J. Am. Chem. Soc., 140, 7433-7436 .
Organisms: Hyoscyamus niger
Substrates and products: (6S)-6beta-hydroxyhyoscyamine + 2-oxoglutarate + O2 -> scopolamine + succinate + CO2 + H2O; enzyme is able to catalyze hydroxylation, dehydrogenation and in vitro epoxidation reactions all giving scopolamine. Hydroxyl rebound is unlikely to take place during the cyclization reaction and the hydroxylase versus oxidative cyclase activity is correlated with the presence of an exo-hydroxy group having syn-periplanar geometry with respect to the adjacent H atom to be abstracted
Metals and ions: Iron
Cloning: expression in Escherichia coli

Kai, G.; Chen, J.; Li, L.; Zhou, G.; Zhou, L.; Zhang, L.; Chen, Y.; Zhao, L. Molecular cloning and characterization of a new cDNA encoding hyoscyamine 6beta-hydroxylase from roots of Anisodus acutangulus (2007), J. Biochem. Mol. Biol., 40, 715-722 .
Organisms: Anisodus acutangulus
Protein: A2IBI0
Source tissue: leaf; expressed in all tissues tested; root; stem
Subunits: x * 38700, calculated
pI: 5.1 (calculated)

Haekkinen, S.T.; Moyano, E.; Cusido, R.M.; Palazon, J.; Pinol, M.T.; Oksman-Caldentey, K.M. Enhanced secretion of tropane alkaloids in Nicotiana tabacum hairy roots expressing heterologous hyoscyamine-6beta-hydroxylase (2005), J. Exp. Bot., 56, 2611-2618 .
Organisms: Hyoscyamus niger
Protein: H6H (P24397)
Function: physiological function (Agrobacterium-mediated expression in non-hyoscyamine-producing Nicotiana tabacum and hyoscyamine-producing Hyoscyamus muticus. Transgenic Nicotiana tabacum hairy roots show a more efficient uptake of hyoscyamine from the culture medium and a higher rate of bioconversion of hyoscyamine to scopolamine than those of Hyoscamus muticus. The secretion of scopolamine in Nicotiana tabacum hairy roots is up to 85% of the total scopolamine being released to the culture medium. Exogenous hyoscyamine also causes changes in nicotine alkaloid accumulation in Nicotiana tabacum hairy roots)

Suzuki, K.; Yun, D.J.; Chen, X.Y.; Yamada, Y.; Hashimoto, T. An Atropa belladonna hyoscyamine 6beta-hydroxylase gene is differentially expressed in the root pericycle and anthers (1999), Plant Mol. Biol., 40, 141-152 .
Organisms: Atropa belladonna
Protein: H6H (Q9XJ43)
Source tissue: anther (expressed specifically in tapetum and pollen mother cells); no expression in stem, leaf, pistil, petal, and sepal tissues; root (expressed specifically in root pericycle cells)

Pramod, K.K.; Singh, S.; Jayabaskaran, C. Biochemical and structural characterization of recombinant hyoscyamine 6beta-hydroxylase from Datura metel L (2010), Plant Physiol. Biochem., 48, 966-970 .
Organisms: Datura metel
Substrates and products: (6S)-6beta-hydroxyhyoscyamine + 2-oxoglutarate + O2 -> scopolamine + succinate + CO2 + H2O; enzyme catalyzes both the hydroxylation of hyoscyamine, reaction of EC 1.14.11.11, and the epoxidation of 6beta-hydroxyhyoscyamine to generate scopolamine. Epoxidase activity is low compared to the hydroxylase activity. The binding of the substrates, hyoscyamine and 2-oxoglutarate, to the enzyme induces significant conformational changes
KM: 0.05 mM for 2-oxoglutarate (pH 7.8, 30°C)

Liu, T.; Zhu, P.; Cheng, K.D.; Meng, C.; He, H.X. Molecular cloning, expression and characterization of hyoscyamine 6beta-hydroxylase from hairy roots of Anisodus tanguticus (2005), Planta Med., 71, 249-253 .
Organisms: Anisodus tanguticus
Protein: Q6V0J1
Substrates and products: (6S)-6beta-hydroxyhyoscyamine + 2-oxoglutarate + O2 -> scopolamine + succinate + CO2 + H2O; enzyme catalyzes both the hydroxylation of hyoscyamine, reaction of EC 1.14.11.11, and the epoxidation of 6beta-hydroxyhyoscyamine to generate scopolamine
Metals and ions: Fe2+ (required, only 1.3% of maximum activity in absence of Fe2+)
Activators (+): ascorbate (in absence of ascorbate, 14% of the activity in presence of 4 mM)
Inhibitors (-): Ca2+ (5 mM, 100% inhibition); Cu2+ (5 mM, 100% inhibition); EDTA (5 mM, 61% inhibition); Fe3+ (5 mM, 65% inhibition); Mg2+ (5 mM, 14% inhibition); Ni2+ (5 mM, 64% inhibition); Zn2+ (5 mM, 66% inhibition)
KM: 0.017 mM for (6S)-6beta-hydroxyhyoscyamine (pH 7.4, 30°C)
Source tissue: root (hairy root)
pH optimum: 7.4
pH range: 5 (20% of maximum activity)
Temperature optimum: 30 °C

Schlesinger, D.; Davidovich Rikanati, R.; Volis, S.; Faigenboim, A.; Vendramin, V.; Cattonaro, F.; Hooper, M.; Oren, E.; Taylor, M.; Sitrit, Y.; Inbar, M.; Lewinsohn, E. Alkaloid chemodiversity in Mandragora spp. is associated with loss-of-functionality of MoH6H, a hyoscyamine 6beta-hydroxylase gene (2019), Plant Sci., 283, 301-310 .
Organisms: Mandragora officinarum
Protein: A0A6M6R352
Natural substrates and products: (6S)-6beta-hydroxyhyoscyamine + 2-oxoglutarate + O2 -> scopolamine + succinate + CO2 + H2O
Substrates and products: (6S)-6beta-hydroxyhyoscyamine + 2-oxoglutarate + O2 -> scopolamine + succinate + CO2 + H2O (the bifunctional enzyme also catalyzes the conversion of L-hyoscyamine to (6S)-hydroxyhyoscyamine, cf. 1.14.11.11)
Function: physiological function (the bifunctional enzyme catalyzes the last two steps in the scopolamine biosynthetic pathway: the hydroxylation of L-hyoscyamine to 6beta-hydroxyhyoscyamine (anisodamine) and its subsequent epoxidation to scopolamine)
Names used: H6H; hyoscyamine 6beta-hydroxylase